Pathway figure: Role of exosomal ADAMTS9‐AS2 during OSF progression
Paper: Exosome‐derived long non‐coding RNA ADAMTS9‐AS2 suppresses progression of oral submucous fibrosis via AKT signalling pathway. Shanghui Zhou, et al. J Cell Mol Med. 2021 Feb;25(4):2262-2273. PMC7882956, FIGURE 8
Automatic matches of the figure's words to Homo sapiens gene names (unchecked): AKT2, AKT3, AKT1, OSTF1

Caption: Schematic diagram of the role of exosomal ADAMTS9‐AS2 during OSF progression. Exosomal ADAMTS9‐AS2–derived OSCC tumour cells suppress cell growth, metastasis and invasion through regulating epithelial‐mesenchymal transition (EMT) and AKT signalling pathway
